Schematic presentation for araguspongine C-induced autophagic death in breast cancer cells
Araguspongine C Induces Autophagic Death in Breast Cancer Cells through Suppression of c-Met and HER2 Receptor Tyrosine Kinase Signaling. Mohamed R. Akl, et al. Mar Drugs. 2015 Jan;13(1):288-311. PMC4306938, F9

Schematic presentation for araguspongine C-induced autophagic death in breast cancer cells. Proposed direct inhibition of c-Met and HER2 receptor tyrosine kinases by araguspongine C. The inhibition of c-Met and HER2 activation in BT-474 breast cancer cells resulted in suppression of downstream molecular transducers, as indicated by suppression of PI3K/Akt/mTOR pathway. In addition, araguspongine C treatment resulted in a reduction in the total levels of IP3 receptor expressed by BT-474 cells. Taken together, araguspongine C inhibition of mTOR signaling pathway and inhibition of IP3 receptor resulted in the induction of autophagy in BT-474 cancer cells and subsequent inhibition of cell growth and proliferation.

Text mining of the figure suggests these Homo sapiens genes: EGF, HGF, MTOR
